Benzo[a]pyrene degradation pathway (EAWAG Biocatalysis/Biodegradation Database)

Benzo(a)pyrene (BaP) is one of the polycyclic aromatic hydrocarbons that are found in crude oil, coal tar and creosote. At 47% of waste sites containing these materials, BaP has been detected as a soil contaminant at concentrations up to 1300 ppb (Aspelin, A. L. & Grube, A. H., 2000, in Report 733-R-99 C001, U.S. Environmental Protection Agency, Office of Pesticide Programs, Washington, DC.). There is evidence for BaP carcinogenicity from animal tests, and it is classified as a compound that is probably carcinogenic to humans (Georgian et al., 1983).
BaP degradation pathways have been studied in the Gram-positive bacteria Mycobacterium sp. RJGII-135M (Schneider et al., 1996), M. vanbaalenii (Moody et al., 2004), and the Gram-negative bacterium Sphingomonas yanoikuyae B8/36 (formerly Beijerinckia sp. strain B8/36) (Gibson, 1999). The pathways are initiated by mono- or di-oxygenation at different positions, followed by dehydration of the resulting dihydrodiols, and then oxidative cleavage, usually at the meta-position. Cleavage products are then decarboxylated to form chrysene derivatives. Sphingomonas sp. CHY-1 can grow on chrysene as its sole carbon and energy source (Willison 2004). M. vanbaalenni, in addition to cleaving the benzo(a)pyrene vic-diols formed by dehydration, can methylate their hydroxyl groups.
Organisms known to start this pathway: Mycobacterium sp.RJGII-135; Mycobacterium vanbaalenii PYR-1; Sphingobium yanoikuyae.

Reactions in order from the starting compound:
1. Benzo(a)pyrene + O2 + 2H+ + 2e- => Benzo(a)pyrene-11,12-epoxide + H2O; catalysed by benzo(a)pyrene 11,12-epoxidase (EC 1.14.-.-); reference: Moody JD, Freeman JP, Fu PP, Cerniglia CE. Appl Environ Microbiol (2004) 70(1): 340-5.
2. Benzo(a)pyrene + O2 + NADH + H+ => Benzo(a)pyrene-cis-11,12-dihydrodiol + NAD+; catalysed by benzo(a)pyrene 11,12-dioxygenase (EC 1.14.12.-); rule bt0367: vic-unsubstituted Aromatic to vic-Dihydrodihydroxyaromatic; reference: Moody JD, Freeman JP, Fu PP, Cerniglia CE. Appl Environ Microbiol (2004) 70(1): 340-5.
3. Benzo(a)pyrene + O2 + NADH + H+ => Benzo(a)pyrene-cis-4,5-dihydrodiol + NAD+; catalysed by benzo(a)pyrene 4,5-dioxygenase (EC 1.14.12.-); rule bt0367: vic-unsubstituted Aromatic to vic-Dihydrodihydroxyaromatic; reference: Moody JD, Freeman JP, Fu PP, Cerniglia CE. Appl Environ Microbiol (2004) 70(1): 340-5.
4. Benzo(a)pyrene + O2 + NADH + H+ => Benzo(a)pyrene-cis-9,10-dihydrodiol + NAD+; catalysed by naphthalene 1,2-dioxygenase (EC 1.14.12.12); rule bt0367: vic-unsubstituted Aromatic to vic-Dihydrodihydroxyaromatic; reference: Jouanneau Y, Meyer C, Jakoncic J, Stojanoff V, Gaillard J. Biochemistry (2006) 45(40): 12380-91.
5. Benzo(a)pyrene + O2 + NADH + H+ => Benzo(a)pyrene-cis-7,8-dihydrodiol + NAD+; catalysed by benzo(a)pyrene 7,8-dioxygenase (EC 1.14.12.-); rule bt0367: vic-unsubstituted Aromatic to vic-Dihydrodihydroxyaromatic; reference: Schneider J, Grosser R, Jayasimhulu K, Xue W, Warshawsky D. Appl Environ Microbiol (1996) 62(1): 13-9.
6. Benzo(a)pyrene-11,12-epoxide + H2O => Benzo(a)pyrene-trans-11,12-dihydrodiol; catalysed by epoxide hydrolase (EC 3.3.2.10); reference: Moody JD, Freeman JP, Fu PP, Cerniglia CE. Appl Environ Microbiol (2004) 70(1): 340-5.
7. Benzo(a)pyrene-cis-11,12-dihydrodiol => 11,12-Dihydroxybenzo(a)pyrene + 2e- + 2H+; catalysed by benzo(a)pyrene-cis-9,10-dihydrodiol dehydrogenase (EC 1.3.-.-); rule bt0255: vic-Dihydrodihydroxyaromatic to vic-Dihydroxyaromatic; reference: Moody JD, Freeman JP, Fu PP, Cerniglia CE. Appl Environ Microbiol (2004) 70(1): 340-5.
8. Benzo(a)pyrene-cis-4,5-dihydrodiol => 4,5-Dihydroxybenzo(a)pyrene + 2H+ + 2e-; catalysed by benzo(a)pyrene-cis-4,5-dihydrodiol dehydrogenase (EC 1.3.-.-); rule bt0255: vic-Dihydrodihydroxyaromatic to vic-Dihydroxyaromatic; reference: Moody JD, Freeman JP, Fu PP, Cerniglia CE. Appl Environ Microbiol (2004) 70(1): 340-5.
9. Benzo(a)pyrene-cis-9,10-dihydrodiol + NAD+ => 9,10-Dihydroxybenzo(a)pyrene + NADH + H+; catalysed by 1,2-dihydroxy-1,2-dihydronaphthalene dehydrogenase (EC 1.3.1.29); rule bt0255: vic-Dihydrodihydroxyaromatic to vic-Dihydroxyaromatic; reference: Jouanneau Y, Meyer C. Appl Environ Microbiol (2006) 72(7): 4726-34.
10. Benzo(a)pyrene-cis-7,8-dihydrodiol + O2 => cis-4-(7-Hydroxypyren-8-yl)-2-oxobut-3-enoate + 2H+ + 2e- + H+; catalysed by 7,8-dihydroxy benzo(a)pyrene dioxygenase (EC 1.3.-.-); via [7,8-Dihydroxybenzo(a)pyrene]; rule bt0255: vic-Dihydrodihydroxyaromatic to vic-Dihydroxyaromatic; reference: Schneider J, Grosser R, Jayasimhulu K, Xue W, Warshawsky D. Appl Environ Microbiol (1996) 62(1): 13-9.
11. Benzo(a)pyrene-trans-11,12-dihydrodiol => 11,12-Dihydroxybenzo(a)pyrene + 2e- + 2H+; catalysed by benzo(a)pyrene-trans-11,12-dihydrodiol dehydrogenase (EC 1.3.-.-); rule bt0255: vic-Dihydrodihydroxyaromatic to vic-Dihydroxyaromatic; reference: Moody JD, Freeman JP, Fu PP, Cerniglia CE. Appl Environ Microbiol (2004) 70(1): 340-5.
12. 11,12-Dihydroxybenzo(a)pyrene + C1-unit => Hydroxymethoxybenzo(a)pyrene; catalysed by 11,12-dihydroxybenzo(a)pyrene methyltransferase (EC 2.1.1.-); reference: Moody JD, Freeman JP, Fu PP, Cerniglia CE. Appl Environ Microbiol (2004) 70(1): 340-5.
13. 4,5-Dihydroxybenzo(a)pyrene + O2 => 4,5-Chrysenedicarboxylate; catalysed by 4,5-dihydroxybenzo(a)pyrene dioxygenase (EC 1.13.11.-); rule bt0254: vic-Dihydroxyaromatic to intradiol ring cleavage; reference: Moody JD, Freeman JP, Fu PP, Cerniglia CE. Appl Environ Microbiol (2004) 70(1): 340-5.
14. 4,5-Dihydroxybenzo(a)pyrene + C1 unit => Hydroxymethoxybenzo(a)pyrene; catalysed by 4,5-dihydroxybenzo(a)pyrene methyltransferase (EC 2.1.1.-); reference: Moody JD, Freeman JP, Fu PP, Cerniglia CE. Appl Environ Microbiol (2004) 70(1): 340-5.
15. 9,10-Dihydroxybenzo(a)pyrene + O2 => cis-4-(8-Hydroxypyren-7-yl)-2-oxobut-3-enoate + H+; catalysed by 9,10-dihydroxybenzo(a)pyrene dioxygenase (EC 1.13.11.-); reference: Moody JD, Freeman JP, Fu PP, Cerniglia CE. Appl Environ Microbiol (2004) 70(1): 340-5.
16. cis-4-(7-Hydroxypyren-8-yl)-2-oxobut-3-enoate + 2 O2 => Pyruvate + 7,8-Dihydropyrene-8-carboxylate; catalysed by no enzyme named; reference: Schneider J, Grosser R, Jayasimhulu K, Xue W, Warshawsky D. Appl Environ Microbiol (1996) 62(1): 13-9.
17. Hydroxymethoxybenzo(a)pyrene + C1 unit => Dimethoxybenzo(a)pyrene; catalysed by 11,12-dihydroxybenzo(a)pyrene methyltransferase (EC 2.1.1.-); reference: Moody JD, Freeman JP, Fu PP, Cerniglia CE. Appl Environ Microbiol (2004) 70(1): 340-5.
18. 4,5-Chrysenedicarboxylate + H+ => Chrysene-4-carboxylate + CO2; catalysed by 4,5-chrysene-dicarboxylic acid decarboxylase (EC 4.1.1.-); rule bt0349: Aromatic dicarboxylate to Aromatic carboxylate + CO2; reference: Moody JD, Freeman JP, Fu PP, Cerniglia CE. Appl Environ Microbiol (2004) 70(1): 340-5.
19. 4,5-Chrysenedicarboxylate + H+ => Chrysene-5-carboxylate + CO2; catalysed by 4,5-chrysene-dicarboxylic acid decarboxylase (EC 4.1.1.-); rule bt0349: Aromatic dicarboxylate to Aromatic carboxylate + CO2; reference: Moody JD, Freeman JP, Fu PP, Cerniglia CE. Appl Environ Microbiol (2004) 70(1): 340-5.
20. cis-4-(8-Hydroxypyren-7-yl)-2-oxobut-3-enoate => 10-Oxabenzo(def)chrysen-9-one + H+ + formate; catalysed by cis-4-(8-hydroxypyren-7-yl)-2-oxobut-3-enoate lyase (EC 4.1.3.-); reference: Schneider J, Grosser R, Jayasimhulu K, Xue W, Warshawsky D. Appl Environ Microbiol (1996) 62(1): 13-9.
21. cis-4-(8-Hydroxypyren-7-yl)-2-oxobut-3-enoate + 2 O2 => 7,8-Dihydropyrene-7-carboxylate + Pyruvate; catalysed by no enzyme named; reference: Schneider J, Grosser R, Jayasimhulu K, Xue W, Warshawsky D. Appl Environ Microbiol (1996) 62(1): 13-9.
22. Chrysene-4-carboxylate => Carbon Dioxide; catalysed by no enzyme named; reference: Willison JC. FEMS Microbiol Lett (2004) 241(2): 143-50.
23. Chrysene-5-carboxylate => Carbon Dioxide; catalysed by no enzyme named; reference: Willison JC. FEMS Microbiol Lett (2004) 241(2): 143-50.

Text map:
    Benzo(a)pyrene     Benzo(a)pyrene       Benzo(a)pyrene      Benzo(a)pyrene               Benzo(a)pyrene
    M. vanbaalenii     M. vanbaalenii       M. vanbaalenii    S. yanoikuyae B8/36     Mycobacterium sp. RJGII-135
        PYR-1               PYR-1               PYR-1
          |                   |                   |                   |                            |
          | benzo(a)pyrene    | benzo(a)pyrene    | benzo(a)pyrene    | naphthalene                | benzo(a)pyrene
          | 11,12-epoxidase   | cis-11,12-        | cis-4,5-          | 1,2-dioxygenase            | cis-7,8-
          |                   | dioxygenase       | dioxygenase       |                            | dioxygenase
          |                   |                   |                   |                            |
          |                   |                   |                   |                            |
          |                   |                   |                   |                            |
          |                   |                   |                   |                            |
          v                   v                   v                   v                            v
   [Benzo(a)pyrene-]   Benzo(a)pyrene-     Benzo(a)pyrene-     Benzo(a)pyrene-               Benzo(a)pyrene-
    [11,12-epoxide]      cis-11,12-            cis-4,5-           cis-9,10-                    cis-7,8-
          |              dihydrodiol         dihydrodiol         dihydrodiol                  dihydrodiol
          |                   |                   |                   |                            |
          |                   |                   |                   |                            |
          | benzo(a)pyrene-   | benzo(a)pyrene-   | benzo(a)pyrene-   | 1,2-dihydroxy-             | 7,8-dihydroxy-
          | 11,12-epoxide     | cis-11,12-        | cis-4,5-          | 1,2-dihydro-               v benzo(a)pyrene
          | hydrolase         | dihydrodiol       | dihydrodiol       | naphthalene                | dioxygenase
          |                   | dehydrogenase     | dehydrogenase     | dehydrogenase              |
          |                   |                   |                   |                            |
          |                   |                   |                   |                            |
          v                   |                   v                   v                            v
    Benzo(a)pyrene-           |             [4,5-Dihydroxy-]   [9,10-Dihydroxy-]                cis-4-
    trans-11,12-              |             [benzo(a)pyrene]   [benzo(a)pyrene]          (7-Hydroxypyren-8-yl)-
     dihydrodiol              |                   /|         M. vanbaalenii PYR-1           2-oxobut-3-enoate
          |                   |                  / |                  |                            |
          | benzo(a)pyrene-   |                 /  | 4,5-dihydroxy-   | 9,10-dihydroxy-            |
          | trans-11,12-      |                /   | benzo(a)pyrene   | benzo(a)pyrene             | C
          | dihydrodiol       |               /    | dioxygenase      | dioxygenase                |
          | dehydrogenase     |              /     |                  |                            |
          |                   |             /      |                  |                            |
          |                   |            /       |                  |                            |
          |                   |           /        |                  |                            |
          v                   |          /         |                  v                            v
  [11,12-Dihydroxy-]<---------+         /          |                cis-4-               7,8-Dihydro-pyrene-8-
   [benzo(a)pyrene]                    /           |         (8-Hydroxypyren-7-yl)-           carboxylate
          |                           /            |           2-oxobut-3-enoate
          |                          /             |                  |            \
          | 11,12-dihydroxy-        /              |                  |  cis-4-(8-  \
          | benzo(a)pyrene         /               |                  |  hydroxy-    \
          | methyltransferase     / 4,5-dihydroxy- |                  |  pyren-7-yl)- \  B
          |                      /  benzo(a)pyrene |                  |  2-oxobut-3-   \
          |                     /methyltransferase |                  |  enoate lyase   \
          |                    /                   |                  |                  \
          v                   /                    |                  v                   v
    Hydroxymethoxy-   <------/                     |              10-Oxabenzo-       7,8-Dihydro-pyrene-
    benzo(a)pyrene                                 |           (def)chrysen-9-one      7-carboxylate
          |                                        |
          |                                        |
          | hydroxymethoxy-                        |
          | benzo(a)pyrene                         |
          | methyltransferase                      |
          |                                        |
          |                                        |
          |                                        |
          v                                        v
      Dimethoxy-                             4,5-Chrysene-
    benzo(a)pyrene                           dicarboxylate
                                                 /   \
                                                /     \
                                 4,5-chrysene- /       \ 4,5-chrysene-
                                dicarboxylate /         \ dicarboxylate
                               decarboxylase /           \ decarboxylase
                                            /             \
                                           /               \
                                          /                 \
                                         v                   v
                                    Chrysene-4-        Chrysene-5-
                                    carboxylate        carboxylate
                                         |                   |
                                         |                   |
                                         v D                 v E
                                         |                   |
                                         |                   |
                                         v                   v
                                        CO2                 CO2